MNXR115787: CROTCOALIG-RXN.c

Reaction: H(+) + CoA + crotonobetaine = crotonobetainyl-CoA + H2O
Mass and charge balanced.
Compounds:
- H(+) (MNXM1; mnx:PROTON), H, charge 1, SMILES [H+]
- CoA (MNXM727276; chebi:57287), C21H32N7O16P3S, charge -4, SMILES CC(C)(COP(=O)([O-])OP(=O)([O-])OC[C@H]1O[C@@H](N2C=NC3=C2N=CN=C3N)[C@H](O)[C@@H]1OP(=O)([O-])[O-])[C@@H](O)C(=O)NCCC(=O)NCCS
- crotonobetaine (MNXM730039; chebi:17237), C7H13NO2, charge 0, SMILES C[N+](C)(C)C/C=C/C(=O)[O-]
- crotonobetainyl-CoA (MNXM732837; chebi:60933), C28H44N8O17P3S, charge -3, SMILES CC(C)(COP(=O)([O-])OP(=O)([O-])OC[C@H]1O[C@@H](N2C=NC3=C2N=CN=C3N)[C@H](O)[C@@H]1OP(=O)([O-])[O-])[C@@H](O)C(=O)NCCC(=O)NCCSC(=O)/C=C/C[N+](C)(C)C
- H2O (WATER; mnx:WATER), H2O, charge 0, SMILES [H]O[H]
EC numbers: 3.1.2; 6.3.2.-

The same reaction in each source database:
- MetaCyc CROTCOALIG-RXN: crotonobetainyl-CoA + H2O => coenzyme A + crotonobetaine + H+
- ModelSEED rxn19330 (CROTCOALIG-RXN.c): CoA + H+ + 4-(Trimethylammonio)but-2-enoate = H2O + crotonobetainyl-CoA
